Pathway figure: Cell type‐specific sesquiterpene biosynthesis in Artemisia argyi leaves
Paper: Metabolomic and Single‐Cell Transcriptomic Analyses Shed Light on Secondary Metabolite Profiling and Potential Developmental Dynamics of Glandular Trichomes in Artemisia argyi
. Shuting Dong, et al. Plant Biotechnol J. 2026 Mar;24(3). PMC12946448, F5

Caption: Cell type‐specific sesquiterpene biosynthesis in Artemisia argyi leaves. (a) Quantification of three sesquiterpenoids in GTs and NGTs. (b) Expression profiles of genes in the TPS‐a subfamily genes across different cell types in A. argyi leaves. The functionally characterised genes in this study are highlighted in red. (c) Co‐expression network of MVA pathway and TPS‐a genes in GT, with edges indicating strong correlations (r > 0.5). Yellow and blue denote positive and negative correlations, respectively. (d) ML phylogenetic tree constructed using protein sequences of the candidate TPSs and functionally characterised TPSs. (e–g) GC–MS chromatograms showing the enzymatic products of AarTPS52 (e), AarTPS7 (f), AarTPS95 and AarTPS96 (g). 1, β‐elemene; 2, β‐caryophyllene; 3, α‐guaiene; 4, Unknown1; 5, (E)‐β‐farnesene; 6, α‐humulene; 7, Unknown2; 8, Unknown3; 9, α‐gurjunene; 10, β‐selinene; 11, Aciphyllene; 12, Unknown4; 13, δ‐guajene
